Pathway figure: Stem cells and exosomes: promising candidates for necrotizing enterocolitis therapy
Paper: Stem cells and exosomes: promising candidates for necrotizing enterocolitis therapy. Ruijie Zeng, et al. Stem Cell Res Ther. 2021;12:323. PMC8180168, F1
Possible Homo sapiens genes, matched automatically to the figure's text: MT-CO2, CTNNB1, TFF3, MUC2

Caption: Functions and mechanisms of stem cells and exosomes in necrotizing enterocolitis (NEC). Stem cells and exosomes exert beneficial effects to NEC via various signaling pathways. Mesenchymal stem cells (MSCs) secrete cytokines and growth factors including interleukin (IL)-6, vascular endothelial growth factor (VEGF), and hepatocyte growth factor (HGF). Downregulation of prolyl hydroxylase 2 (PHD2) activates the nuclear factor-κB (NF-κB) signaling in MSCs, which increases the paracrine release of insulin-like growth factor (IGF)-1 and transforming growth factor-beta 2 (TGF-β2). MSCs increase the expression of cyclooxygenase 2 (COX-2) in stromal cells by the paracrine manner. Exosome (Exs) contains non-coding RNAs (ncRNAs) beneficial to NEC injury. Milk-derived Exs increase goblet cell expression markers trefoil factor 3 (TFF3) and mucin 2 (MUC2), as well as the expression of endoplasmic reticulum chaperone protein glucose-regulated protein 94 (GRP94). Both MSCs and MSC-derived Exs can activate the Wnt/β-catenin signaling pathway, which increases ISC viability and intestinal regeneration
